AHCTF1 (AT hook containing transcription factor 1)
Signalling relations curated in SPIKE. Organism: Homo sapiens.

Upstream: ATM regulates (effect not stated) AHCTF1 by phosphorylation [Matsuoka 2007, PMID 17525332]
Interacts with: MED19 (Y2H) [PMID 17145710]; KPNB1 (IP) [PMID 17235358]; NUP93 (IP) [PMID 17235358]; NUP160 (IP) [PMID 17235358]; NUP62 (IP) [PMID 17235358]; NUP133 (IP) [PMID 17235358]; NUP107 (IP) [PMID 17235358]